kcnh3 (ZFIN:ZDB-GENE-070912-23)
GO-CAM causal activity model. Organism: Danio rerio.

Annotated activities:
- kcnh3 has CNBH domain intrinsic ligand binding [direct assay: PMID 29567795]
- kcnh3 acts causally upstream of or within potassium ion import across plasma membrane [direct assay: PMID 28443815]
- kcnh3 acts causally upstream of or within potassium ion transport [direct assay: PMID 28443815]
- kcnh3 has not cyclic nucleotide binding [direct assay: PMID 24632450]
- kcnh3 has potassium channel activity [direct assay: PMID 24632450]
- kcnh3 has potassium ion transmembrane transporter activity [direct assay: PMID 28443815]
- kcnh3 has voltage-gated potassium channel activity [direct assay: PMID 22230959]
Other statements:
- kcnh3 (located in plasma membrane) [direct assay: PMID 28443815]